Organism: Homo sapiens

Regulation collected from pathway and interaction resources:
1. PECAM1 (Platelet endothelial cell adhesion molecule) acts on [this gene product] [CellChatDB, ICELLNET; PMID 17580308]
2. SHBG (Sex hormone-binding globulin) acts on [this gene product] [Fantom5, HPRD, Ramilowski2015, iTALK; PMID 15862967]
3. Binding partners, no direction known: EWSR1 [HPRD, SPIKE; PMID 16189514, 17145710]; KCNIP3 [HPRD, IntAct, SPIKE; PMID 16189514, 25416956, 32296183, 17145710]

Intercellular roles and location: adhesion, cell adhesion, cell surface, cell surface ligand, intracellular, ligand, plasma membrane, receptor, receptor regulator, secreted, transmembrane

Target: CD177
Identifier: Q8N6Q3
Protein name: CD177 antigen